SynGO synapse annotation of Kcnk1
Organism: Mus musculus
Type: Gene Ontology causal activity model
Rationale: DGGCs are known to functionally express several types of K+ channels, including the inwardly rectifying (Kir) and voltage-gated (Kv) potassium channels. Therefore, to measure TWIK-1-mediated currents in dentate gyrus granule cells, a mixture of the commonly-used Kir channel blocker, Cs+ (1 mM) and Kv channel blocker, TEA (2 mM) was used. Figure 2: TWIK-1 contributes to the electrical properties of the DGGC plasma membrane, behaving as an outwardly rectifying K+ channel in DGGCs. administration of Cs+/TEA caused a marked reduction of both outward and inward currents (by 25.7 ± 3.04% and 75.87 ± 3.48% at 40 mV and -150 mV, respectively). Notably, Cs+/TEA almost completely abolished the inwardly rectifying component of the I-V curve, while the outwardly-rectifying component was also seen to be reduced. The remaining Cs+/TEA-resistant currents in naïve DGGCs had a prominent outwardly rectifying I-V relationship with a current density of -2.4 ± 0.3 pA/pF at -150 mV and 58.6 ± 2.4 pA/pF at 40 mV. TWIK-1 shRNA significantly reduced only outward currents (-2.5 ± 0.2 pA/pF at -150 mV and 38.1 ± 1.7 pA/pF at 40 mV), while the Scrambled shRNA (Sc shRNA) control did not affect the I-V relationship (-3.1 ± 0.4 pA/pF at -150 mV and 53.5 ± 2.3 pA/pF at 40 mV: Figures 2B, C). The reversal potential of the currents in TWIK-1-deficient granule cells was shifted towards a positive voltage range (-67.8 ± 1.4 mV) compared to that in naïve or Scrambled control cells (-76.5 ± 1.1 mV and -74.7 ± 1.6 mV, respectively: Figure 2D), implying a lack of potassium conductance in TWIK-1-deficient cells. Figure 3: TWIK-1 contributes to the intrinsic excitability of DGGCs by the establishment of the resting membrane potential (RMP) and by providing a potassium conductance, which attenuates membrane depolarization in response to excitatory current injection. The firing rates in TWIK-1 shRNA-infected cells were higher than those in naïve or Sc shRNA-infected cells (Figures3A, B). the RMP of TWIK-1-deficient DGGCs was significantly depolarized (-70.6 ± 0.6 mV), compared to both naïve (-74.6 ± 0.9 mV) and Scrambled control cells (-77.3 ± 1.2 mV: Additional file 2: Table S1). Figure 4: TWIK-1 deficiency in dentate granule cells causes the enhanced amplitude of evoked EPSPs in response to perforant path stimulation. Comparative analysis of eEPSP amplitudes showed a significant difference between TWIK-1-deficient granule cells and naïve or Scrambled control cells over a stimulus intensity range of 150 - 250μA, with larger values for EPSP amplitude being observed in TWIK-1-deficient cells (Figure4A). unaltered paired-pulse ratios calculated from a series of paired-pulse interval stimulations of TWIK-1-deficient DGGCs, rule out any alteration in release probability at perforant path terminals after TWIK-1 knockdown in DG (Figure4B).. Experimental description: Male C57BL/6 mice, aged 7-8 weeks old, were used for all experiments. pSicoR-Scrambled and pSicoR-TWIK-1 shRNA plasmid [PMID: 24496152] were cloned into pDONRTM 207 vectors (Invitrogen), and confirmed by DNA sequencing.
Gene products: Kcnk1

Annotated activities:
1. voltage-gated monoatomic ion channel activity involved in regulation of postsynaptic membrane potential, enabled by Kcnk1 [PMID 25406588]
   occurs in: hippocampal formation [PMID 25406588]